Possible Homo sapiens genes, matched automatically to the figure's text: E2F1, PTGER1, FOXC2, B3GNT2, UBE2L3, MAP2K7, MAP2K1, MAP2K2, PRRT2, PRKCA, PRKCB, PRKCD, PRKCE, PRKCG, PRKCH, PRKCI, PRKCQ, PRKCZ, PRKD3, NFKB1, RELA, RELB, REL, NFKB2

Caption: Figure
Paper: Inhibition of PKC/MEK pathway suppresses β1-integrin and mitigates breast cancer cells proliferation. Nahla E. EL-Ashmawy, et al. Toxicol Rep. 2021;8:1530-1537. PMC8361284, F35
Pathway figure: Inhibition of PKC/MEK pathway suppresses B1-integrin and mitigates breast cancer cells proliferation
